Pathway figure: ABA-mediated abiotic stress response
Paper: Abscisic acid perception and signaling: structural mechanisms and applications. Ley Moy Ng, et al. Acta Pharmacol Sin. 2014 May;35(5):567-584. PMC4813750, F1
Possible Homo sapiens genes, matched automatically to the figure's text: CCR1

Caption: ABA-mediated abiotic stress response. Overview of the molecular events in ABA-mediated stress tolerance. ABA accumulation, induced by stress signals, activates PYL ABA receptors to inhibit group A PP2Cs. PP2C inhibition in turn allows SnRK2 activation through autophosphorylation. Active SnRK2s mediate the ABA response through the phosphorylation of downstream targets. In guard cells, SnRK2s phosphorylate the SLAC1 and KAT1 ion channels, resulting in stomatal closure to prevent transpirational water loss. In seeds, ABI5 phosphorylation by SnRK2s leads to the inhibition of seedling growth. The phosphorylation of the AREB1 (ABF2), AREB2 (ABF4), and ABF3 transcription factors activates the transcription of target genes such as Late Embryogenesis Abundant (LEA)-class genes as well as transcription factors (TF) involved in stress tolerance. Transcriptional increases in the expression of group A PP2C genes may function as a negative feedback loop in the ABA response pathway by inhibiting SnRK2 activity. Positive regulators of the ABA signaling pathway are shown in green, whereas negative regulators are shown in red.
